Organism: Bacillus subtilis (strain 168)

Member: Minor teichoic acid biosynthesis protein GgaA, gene ggaA (BSU35690), UniProt P46917
  Function: Involved in the biosynthesis of galactosamine-containing minor teichoic acid, a non-essential cell wall polymer in B.subtilis 168.
Member: Minor teichoic acid biosynthesis protein GgaB, gene ggaB (BSU35680), UniProt P46918
  Function: Involved in the biosynthesis of galactosamine-containing minor teichoic acid, a non-essential cell wall polymer in B.subtilis 168.
Member: Glycerol-3-phosphate cytidylyltransferase, gene tagD (BSU35740), UniProt P27623, EC 2.7.7.39
  sn-glycerol 3-phosphate + CTP + H(+) = CDP-glycerol + diphosphate [RHEA:13361] PMID:14506262, PMID:8393871
  Regulation: Inhibited by the divalent cations cadmium, mercury, tin, copper and zinc.
  Location: Cytoplasm
Member: Probable undecaprenyl-phosphate N-acetylglucosaminyl 1-phosphate transferase, gene tagO (BSU35530), UniProt O34753, EC 2.7.8.33
  di-trans,octa-cis-undecaprenyl phosphate + UDP-N-acetyl-alpha-D-glucosamine = N-acetyl-alpha-D-glucosaminyl-di-trans,octa-cis-undecaprenyl diphosphate + UMP [RHEA:28090]
  Cofactors: Mg(2+), Mn(2+)
  Location: Cell membrane; Multi-pass membrane protein

Pathway: poly(glucopyranosyl N-acetylgalactosamine 1-phosphate) teichoic acid biosynthesis (cell wall biogenesis) in Bacillus subtilis (strain 168).
